Relations of Homo sapiens POLRMTP1 in Comparative Toxicogenomics Database, through Pathway Commons

POLRMTP1 is affected by benzo[a]pyrene [PMID 32234424].